Class: catalytic receptor

Ligands:
- Endogenous: insulin [INS] (agonist; human)
- Endogenous: insulin-like growth factor 1 [IGF1] (agonist; human)
- Approved drug: brigatinib (inhibitor, inhibition; pIC50 6.7; human; PMID 27144831)
- Approved drug: ceritinib (inhibitor, inhibition; pIC50 8.1; human; PMID 23742252)
- BMS-536924 (inhibitor, inhibition; pIC50 7.1; human; PMID 16134929)
- GSK-1838705A (inhibitor, inhibition; pIC50 8.8; human; PMID 19825801)
- NVP-TAE 226 (inhibitor, inhibition; pIC50 7.2-7.6; human; PMID 17431114)
- compound 15 [PMID: 24900237] (inhibitor, inhibition; pIC50 6.2; human; PMID 24900237)
- dovitinib (inhibitor, inhibition; pIC50 5.7; human; PMID 15598814)
- linsitinib (inhibitor, inhibition; pIC50 7.1; human; PMID 21425998)
- myricetin (inhibitor, inhibition; pKi 5.6; human; PMID 3164998)

Target: Insulin receptor
Family: Type II RTKs: Insulin receptor family
Genes: human INSR; mouse Insr; rat Insr